4,4-dimethylzymosterol (cpd15210) in ModelSEED biochemistry

formula C29H48O, charge 0, mass 412.0

BiGG 44mzym

Formed in:
- NADPH + H+ + 4,4-dimethylcholesta-8,14,24-trienol <=> NADP + 4,4-dimethylzymosterol (rxn09629)
- 4,4-dimethylzymosterol [outside] <=> 4,4-dimethylzymosterol [inside] (rxn12861)
Consumed in:
- 3 NADPH + 3 O2 + 2 H+ + 4,4-dimethylzymosterol <=> 4 H2O + 3 NADP + intermediate-methylzymosterol-I (rxn09622)
- 0.005603 Ergosterol + 3.2e-05 Lanosterol + 0.000114 Fecosterol + 1.5e-05 Zymosterol + 0.000125 5,7,22,24(28)-Ergostatetraenol + 0.000373 ps_BS + 0.000697 Phosphatidylethanolamine + 0.002884 Lecithin + 0.000781 Triglyceride + 0.001531 1-Phosphatidyl-myo-inositol + 9.6e-05 Episterol + 5.6e-05 4,4-dimethylzymosterol + 0.000812 ergosterol-ester + 6.6e-05 inositol-mannose-P-inositol-P-D-ceramide + 0.000351 inositol-mannose-P-inositol-P-P-ceramide + 0.000206 acyl-acid <=> lipids (rxn12877)
- 3 O2 + 4,4-dimethylzymosterol <=> intermediate-methylzymosterol-I (rxn12912)
- 0.005155 Ergosterol + 7.4e-05 Lanosterol + 6.8e-05 Fecosterol + 1.5e-05 Zymosterol + 0.000167 5,7,22,24(28)-Ergostatetraenol + 0.000302 ps_BS + 8.3e-05 Phosphatidylethanolamine + 0.00166 Lecithin + 0.003618 Triglyceride + 0.001656 1-Phosphatidyl-myo-inositol + 6.2e-05 Episterol + 4.6e-05 4,4-dimethylzymosterol + 0.004632 ergosterol-ester + 9e-06 inositol-mannose-P-inositol-P-D-ceramide + 7.5e-05 inositol-mannose-P-inositol-P-P-ceramide + 0.000723 acyl-acid <=> lipids (rxn13038)